EC 3.4.21.B58: pernilase (BRENDA)
Class: Hydrolases > Acting on peptide bonds (peptidases) > Serine endopeptidases

Protein in Aeropyrum pernix: studied in [Chavez Croocker 1999]
Substrates and products in Aeropyrum pernix: azocasein + H2O -> ? [Chavez Croocker 1999]; benzoyl-Arg-amido-4-methyl-coumarin + H2O -> benzoyl-Arg + 7-amino-4-methylcoumarin (about 45% of the activity with Boc-Leu-Gly-Arg-amido-4-methyl-coumarin) [Chavez Croocker 1999]; Boc-Gly-Lys-Arg-7-amido-4-methylcoumarin + H2O -> Boc-Gly-Lys-Arg + 7-amino-4-methylcoumarin (about 45% of the activity with Boc-Leu-Gly-Arg-amido-4-methyl-coumarin) [Chavez Croocker 1999]; Boc-Leu-Gly-Arg-amido-4-methyl-coumarin + H2O -> Boc-Leu-Gly-Arg + 7-amino-4-methylcoumarin [Chavez Croocker 1999]; Boc-Phe-Ser-Arg-7-amido-4-methylcoumarin + H2O -> Boc-Phe-Ser-Arg + 7-amino-4-methylcoumarin (about 20% of the activity with Boc-Leu-Gly-Arg-amido-4-methyl-coumarin) [Chavez Croocker 1999]
Inhibitors (-) in Aeropyrum pernix: 1,10-phenanthroline (1 mM, 34% inhibition) [Chavez Croocker 1999]; diisopropyl fluorophosphate (1 mM, 88% inhibition) [Chavez Croocker 1999]; EDTA (1 mM, 30% inhibition) [Chavez Croocker 1999]; EGTA (1 mM, 40% inhibition) [Chavez Croocker 1999]; PMSF (1 mM, 87% inhibition) [Chavez Croocker 1999]; Soybean trypsin inhibitor (1 mg/ml 40% inhibition) [Chavez Croocker 1999]
Localisation in Aeropyrum pernix: intracellular [Chavez Croocker 1999]
Subunits in Aeropyrum pernix: monomer (1 * 50000, SDS-PAGE) [Chavez Croocker 1999]
Molecular weight in Aeropyrum pernix: 50000 Da (gel filtration) [Chavez Croocker 1999]
pH optimum in Aeropyrum pernix: 9 [Chavez Croocker 1999]
Temperature optimum in Aeropyrum pernix: 90 °C [Chavez Croocker 1999]
Temperature range in Aeropyrum pernix: 80-110 °C (80°C: about 65% of maximal activity, 110°C: about 75% of maximal activity) [Chavez Croocker 1999]
Thermal stability in Aeropyrum pernix: 100 °C (half-life: 85 min) [Chavez Croocker 1999]; 110 °C (half-life: 12 min) [Chavez Croocker 1999]
Oxidation stability in Aeropyrum pernix: highly resistant to the reducing agents dithiothreitol and 2-mercaptoethanol [Chavez Croocker 1999]
Organic solvents in Aeropyrum pernix: 2-mercaptoethanol (1%, resistant to) [Chavez Croocker 1999]; dithiothreitol (10%, resistant to) [Chavez Croocker 1999]; guanidine-HCl (4 M, complete inactivation) [Chavez Croocker 1999]; SDS (2%, 97% inactivation) [Chavez Croocker 1999]; urea (8 M, 88% inactivation) [Chavez Croocker 1999]

Protein in Aeropyrum pernix DSM 11879: studied in [Chavez Croocker 1999]
Substrates and products in Aeropyrum pernix DSM 11879: azocasein + H2O -> ? [Chavez Croocker 1999]; benzoyl-Arg-amido-4-methyl-coumarin + H2O -> benzoyl-Arg + 7-amino-4-methylcoumarin (about 45% of the activity with Boc-Leu-Gly-Arg-amido-4-methyl-coumarin) [Chavez Croocker 1999]; Boc-Gly-Lys-Arg-7-amido-4-methylcoumarin + H2O -> Boc-Gly-Lys-Arg + 7-amino-4-methylcoumarin (about 45% of the activity with Boc-Leu-Gly-Arg-amido-4-methyl-coumarin) [Chavez Croocker 1999]; Boc-Leu-Gly-Arg-amido-4-methyl-coumarin + H2O -> Boc-Leu-Gly-Arg + 7-amino-4-methylcoumarin [Chavez Croocker 1999]; Boc-Phe-Ser-Arg-7-amido-4-methylcoumarin + H2O -> Boc-Phe-Ser-Arg + 7-amino-4-methylcoumarin (about 20% of the activity with Boc-Leu-Gly-Arg-amido-4-methyl-coumarin) [Chavez Croocker 1999]

References:
[Chavez Croocker 1999] Chavez Croocker, P.; Sako, Y.; Uchida, A. Purification and characterization of an intracellular heat-stable proteinase (pernilase) from the marine hyperthermophilic archaeon Aeropyrum pernix K1. (1999), Extremophiles, 3, 3-9.